Organism: Homo sapiens
Source: Ramilowski location, location

Members (26):
1. ABCF1, AGPAT3, AGPAT5, ANXA11, ATRAID, BNIP3L, DNASE1, DST, FAM169A, HTATIP2, KPNB1, LMNA, LRRC59, MTMR6, MTMR8, NELL1, OIT3, PLPP7, RNF43, ROGDI, S100A6, SYNE1, SYNE3, TPR, TRPC7, UBXN4

Category: nucleus envelope